Ortholog: dTDP-4-dehydro-6-deoxyglucose reductase
KEGG ortholog K13306
Symbol: fcd
EC: 1.1.1.266

[Reactions catalysed]
- dTDP-D-fucose + NADP+ <=> dTDP-4-oxo-6-deoxy-D-glucose + NADPH + H+ (R05687)

[Pathways]
- Polyketide sugar unit biosynthesis (map00523)
- O-Antigen nucleotide sugar biosynthesis (map00541)
- Metabolic pathways (map01100)
- Biosynthesis of secondary metabolites (map01110)
- Biosynthesis of nucleotide sugars (map01250)

[Modules]
- dTDP-D-Fucf biosynthesis, Glc-1P => dTDP-D-Fucf (M01027)

[Functional classification]
- Enzymes > 1. Oxidoreductases > 1.1  Acting on the CH-OH group of donors > 1.1.1  With NAD+ or NADP+ as acceptor > 1.1.1.266  dTDP-4-dehydro-6-deoxyglucose reductase

[Cross-references]
- GO: 0050573

[References]
- Zayni S et al. The dTDP-4-dehydro-6-deoxyglucose reductase encoding fcd gene is part of the surface layer glycoprotein glycosylation gene cluster of Geobacillus tepidamans GS5-97T. Glycobiology 17:433-43 (2007) doi:10.1093/glycob/cwl084
